SERPINB1 (serpin peptidase inhibitor, clade B (ovalbumin), member 1)
Signalling relations curated in SPIKE. Organism: Homo sapiens.

Upstream: SPI1 regulates (effect not stated) SERPINB1 by transcription regulation [Zeng 2000, PMID 10861849]